1,2-Diacyl-sn-glycerol (1-(9Z)-octadecenoyl,2-hexadecanoyl, 18:1(9Z)/16:0) (cpd30070) in ModelSEED biochemistry

Formed in:
- H2O + 1-(9Z)-octadecenoyl,2-hexadecanoyl-sn-glycerol 3-phosphate <=> Phosphate + 1,2-Diacyl-sn-glycerol (1-(9Z)-octadecenoyl,2-hexadecanoyl, 18:1(9Z)/16:0) (rxn35005)
Consumed in:
- ATP + 1,2-Diacyl-sn-glycerol (1-(9Z)-octadecenoyl,2-hexadecanoyl, 18:1(9Z)/16:0) <=> ADP + H+ + 1-(9Z)-octadecenoyl,2-hexadecanoyl-sn-glycerol 3-phosphate (rxn34886)
- UDP-galactose + 1,2-Diacyl-sn-glycerol (1-(9Z)-octadecenoyl,2-hexadecanoyl, 18:1(9Z)/16:0) <=> UDP + H+ + Monogalactosyldiacylglycerol (1-(9Z)-octadecenoyl,2-hexadecanoyl, 18:1(9Z)/16:0) (rxn34975)
- UDP-6-sulfoquinovose + 1,2-Diacyl-sn-glycerol (1-(9Z)-octadecenoyl,2-hexadecanoyl, 18:1(9Z)/16:0) <=> UDP + H+ + Sulfoquinovosyldiacylglycerol (1-(9Z)-octadecenoyl,2-hexadecanoyl, 18:1(9Z)/16:0) (rxn35090)